Olmesartan Action Pathway
Source: PathBank, through Pathway Commons. Organism: Homo sapiens.
Genes (6): ACE, AGTR1, GNAQ, GNB1, GNG2, REN
Small molecules (2): Angiotensin I; Ile(5)-angiotensin II
These relations were computed from reaction records, so a cited paper may support only one of the underlying steps.

Relations between its molecules:
- REN catalyses a step that precedes the step catalysed by ACE.
- Angiotensin I is consumed under control of ACE.
- Angiotensin I is used to produce Ile(5)-angiotensin II.
- ACE controls production of Ile(5)-angiotensin II.
- REN controls production of Angiotensin I.
- Found in complexes with one another: AGTR1, GNAQ, GNB1, GNG2 [PMID 7972043, 9238069, 10518015, 14734786, 15004227, 15782186 and 4 more].
- AGTR1 interacts with GNAQ [PMID 17498700]; GNB1, GNG2.
- GNAQ interacts with GNB1 [PMID 26344197, 33961781, 35271311]; GNG2 [PMID 33961781].
- GNB1 interacts with GNG2 [PMID 7972043, 9238069, 9789084, 10339615, 10518015, 10744734 and 25 more].